Regulon: NadQ regulon
Species: Phenylobacterium zucineum HLK1
Database: RegPrecise 3
Biological process: NAD biosynthesis
Regulator family: NadQ
Regulator locus tag: PHZ_c1373
Regulog: NadQ - Caulobacterales
Regulator type: Transcription factor
Regulation mode: repressor
Size: 6 genes in 3 operons
Method: comparative genomics reconstruction; positions are relative to the first gene's start codon

Regulated operons:
- proA-nadD. Site: AAGTGCTCACCTTGAGCAAAT at -28 (score 4.7). Genes: proA (PHZ_c0252): Gamma-glutamyl phosphate reductase (EC 1.2.1.41); nadD (PHZ_c0251): Nicotinate-nucleotide adenylyltransferase (EC 2.7.7.18) ## bacterial NadD family.
- nadA-nadB-nadC. Sites: TTTTGCTCCGATTGAGCAAAA at -98 (score 5.4); TAATGCTCACTATGAGCATAA at -33 (score 6.3). Genes: nadA (PHZ_c2607): Quinolinate synthetase (EC 4.1.99.-); nadB (PHZ_c2608): L-aspartate oxidase; nadC (PHZ_c2609): Quinolinate phosphoribosyltransferase [decarboxylating] (EC 2.4.2.19).
- nadE. Site: ATATGCTCAAAGTGAGCATTT at -46 (score 6). Genes: nadE (PHZ_c1931): NAD synthetase (EC 6.3.1.5) / Glutamine amidotransferase chain of NAD synthetase.
